# The Viral Pore-forming Membrane Fusion Protein-3 (VMFP3) Family (TC 1.G.3)

Transporter Classification Database family. Class 1: Channels/Pores; subclass 1.G: Viral Fusion Pores. 10 transport systems.

1.G.3.1.1  Tick-borne encephalitis virus (TBEV) (Class II) polyprotein of 3414 aas. Residues 281 - 776 include the envelop protein that includes the viral fusion protein (Zhang et al. 2017).
  Example: Tick-borne encephalitis virus polyprotein (P14336) [Virus]
  Substrates: molecule
  Protein: P14336 - Genome polyprotein - Tick-borne encephalitis virus European subtype (strain Neudoerfl) (NEUV) (Neudoerfl virus) - 11 TMS - Host membrane / Multi-pass membrane protein
  Structures: 1N6G, 1NA4, 1SVB, 1URZ, 6J5G, 6S8C
  PMIDs: 7483260, 3413985, 2554575, 7753193
  Pfam: PF01003, PF02832, PF00869, PF01004, PF00948, PF01005, PF01002, PF01350, PF01349, PF00972, PF01570, PF01728, PF00271, PF00949

1.G.3.1.2  Polyprotein (3391aas) (includes the membrane fusion protein, envelope protein E (495aas; 38% identical to residues 282-774 in 1.G.3.1.1) (Liao et al., 2010)). The fusion peptides are residues 98 - 113 in V7SFC4 and residues 378 - 393 in P14340 (Apellániz et al. 2014).
  Example: Polyprotein of Dengue virus (P14340) Envelope protein E (B7SFC4) [Virus]
  Substrates: molecule
  Proteins: B7SFC4 - Envelope protein E - dengue virus 1 - 3 TMS; P14340 - Genome polyprotein - Dengue virus type 2 (strain Thailand/NGS-C/1944) (DENV-2) - 22 TMS - Host endoplasmic reticulum membrane / Peripheral membrane protein / Cytoplasmic side
  Structures: 1DF9, 2QID, 2R69, 3J27, 3J2P, 4UIH, 3IYA, 6IZX, 6IZY
  PMIDs: 2714651, 2964755, 7642575, 16436383
  Pfam: PF01003, PF02832, PF00869, PF01004, PF00948, PF01005, PF01002, PF01350, PF01349, PF00972, PF01570, PF01728, PF00271, PF00949

1.G.3.1.3  Polyprotein of 3432 aas of the Flavi-glycoprotein family. The type II fusion peptide is residues 392 - 407 (Apellániz et al. 2014).
  Example: Polyprotein of Japanese encephalitis virus [Viruses (Flaviviridae)]
  Substrates: molecule
  Protein: Q9WCX6 - Polyprotein - Japanese encephalitis virus - 23 TMS - Virion membrane / Multi-pass membrane protein

1.G.3.1.4  Non-structural protein 2B of 131 aas and 2 TMSs.
  Example: NS2B of Usutu virus
  Substrates: molecule
  Protein: YP_164813 - YP_164813.1 NS2b - Usutu virus - 2 TMS

1.G.3.1.5  NS2B of 131 aas and 2 TMSs.
  Example: NS2B of Murray Valley encephalitis virus
  Substrates: molecule
  Protein: NP_722534 - NP_722534.1 NS2B - Murray Valley encephalitis virus - 2 TMS

1.G.3.1.6  NS2A viroporin of 218 aas and 4 - 8 TMSs (Shrivastava et al. 2017).
  Example: NS2A of Dengue Virus
  Substrates: (ribonucleotide)n+m
  Protein: K7WZB9 - NS2a - Dengue virus - 4 TMS

1.G.3.1.7  Polyprotein of 3433 aas and about 20 - 24 TMSs. It includes the N2Sa protein which has been shown to be a viroporin (Leung et al. 2008).
  Example: N2Sa of Kunjin Virus
  Substrates: nucleic acid
  Protein: P14335 - Genome polyprotein - Kunjin virus (strain MRM61C) - 21 TMS - Host endoplasmic reticulum membrane / Peripheral membrane protein / Cytoplasmic side
  Structures: 1SFK, 2HCN, 2HCS, 2HFZ, 2OF6, 2QEQ

1.G.3.1.8  Non-structural protein, NSP 2B, of 122 aas and 2 TMSs. It forms a viroporin (Shrivastava et al. 2020).
  Example: NSP2B of Dengue virus
  Substrates: ion
  Protein: AAN77037.1 - nonstructural gene NS2B, partial - Dengue virus 3 - 2 TMS

1.G.3.1.9  Zika viroporin, ZikV-M (the M protein) of 75 aas and 1 C-terminal TMS. Flaviviruses contain several important human pathogens. Among these, the Zika virus is an emerging etiological agent. One of its structural proteins, prM, plays an essential role in viral maturation and assembly, making it an attractive drug and vaccine development target. Tomar et al. 2022 have characterized ZikV-M as a potential viroporin candidate using three different bacterium-based assays which were used to identify potential ZikV-M blockers. Mutational analyses of conserved amino acids in the transmembrane domain of other flaviviruses, including West Nile and Dengue viruses, were performed to study their role in ion channel activity. Thus, ZikV-M is a potential ion channel that can be used as a drug target for high throughput screening and drug repurposing (Tomar et al. 2022). P2X7R is expressed in cancer and immune system cell surfaces. ATP plays a key role in numerous metabolic processes due to its abundance in the tumour microenvironment. P2X7R plays an important role in cancer by interacting with ATP. The unusual property of P2X7R is that stimulation with low doses of ATP causes the opening of a permeable channel for sodium, potassium, and calcium ions, whereas sustained stimulation with high doses of ATP favours the formation of a non-selective pore. The latter effect induces a change in intracellular homeostasis that leads to cell death.
  Example: ZikV-M viroporin of Zika Virus
  Substrates: ion, calcium(2+), sodium(1+), potassium(1+)
  Protein: 6MID_D - D Chain D, M protein - Zika virus ZIKV/H. sapiens/FrenchPolynesia/10087PF/2013 - 1 TMS

1.G.3.1.10  Yellow Fever Virus polyprotein fragment of 220 aas and 2 TMSs. This fragment should include the E (envelope) protein, the M (membrane) protein and the pr protein Their involvement in membrane fusion and flavivirus maturation is discussed by Crampon et al. 2023.
  Example: Polyprotein fragment of Yellow Fever Virus
  Protein: AGD79325.1 - polyprotein, partial - Yellow fever virus - 2 TMS